Organism: Arabidopsis thaliana

Ligands in cell-cell communication lists:
1. AT3G19020: listed by PlantPhoneDB; from interactome2.0

Receptor: PHT1;4